EC 5.3.1 (BRENDA)
BRENDA pathways: degradation of pentoses
KEGG pathways: Biosynthesis of ansamycins; Biosynthesis of secondary metabolites; Pentose and glucuronate interconversions
MetaCyc pathways: 3-amino-5-hydroxybenzoate biosynthesis; D-allose degradation; L-lyxose degradation; fluoroacetate and fluorothreonine biosynthesis; hygromycin B biosynthesis; lincomycin A biosynthesis